# torulene:oxygen 4',5'-oxidoreductase (bond-cleaving)
KEGG reaction R09782

[Equation]
Torulene + Oxygen <=> 4'-Apo-beta,psi-caroten-4'-al + 3-Methyl-2-butenal

[Compounds]
Oxygen (C00007, O2)
3-Methyl-2-butenal (C07330, C5H8O)
Torulene (C08613, C40H54)
4'-Apo-beta,psi-caroten-4'-al (C19892, C35H46O)

[Substrate-product pairs]
3-Methyl-2-butenal / Torulene (RC00912)
Torulene / 4'-Apo-beta,psi-caroten-4'-al (RC01690)

[Pathways]
Carotenoid biosynthesis (map00906)
Metabolic pathways (map01100)
Biosynthesis of secondary metabolites (map01110)

[Modules]
Neurosporaxanthin biosynthesis, fungi, lycopene => neurosporaxanthin (M01042)

[Enzymes]
torulene dioxygenase (EC 1.13.11.59)

[Orthologs]
torulene dioxygenase (carT, CAO-2, K17842)

[Cross-references]
RHEA: 31522
